Pathway figure: Farrerol Ameliorated Cisplatin-Induced Chronic Kidney Disease Through Mitophagy Induction via Nrf2/PINK1 Pathway
Paper: Farrerol Ameliorated Cisplatin-Induced Chronic Kidney Disease Through Mitophagy Induction via Nrf2/PINK1 Pathway. Ning Ma, et al. Front Pharmacol. 2021;12:768700. PMC8631930, F9
Automatic matches of the figure's words to Homo sapiens gene names (unchecked): GABPA, NFE2L2, NFKB1, NLRP3, IL1B, TGFB1, TGFB2, TGFB3, SMAD1, SMAD4, SMAD5, SMAD6, SMAD7, SMAD9, SMAD2, SMAD3, COL6A1, COL6A2, COL6A3, COL6A5, COL6A6, COL7A1, COL8A1, COL8A2, COL9A1, COL9A2, COL9A3, COL10A1, COL11A1, COL11A2, COL12A1, COL13A1, COL14A1, COL15A1, COL16A1, COL17A1, COL18A1, COL19A1, COL20A1, COL21A1, COL22A1, COL23A1, COL24A1, COL25A1, COL26A1, COL27A1, COL28A1, COL1A1, COL1A2, COL4A1, COL4A2, COL4A3, COL4A4, COL4A5, COL4A6, COL5A1, COL5A2, COL5A3, ACTA1

Caption: The protective effect of farrerol against CDDP-related CKD and its potential mechanism. Cisplatin can accumulate in epithelial tubule cells, causing mitochondrial dysfunction and excessive ROS. Damaged cells can induce inflammation by triggering the activation of p-NF-κB/NLRP3. In addition, the generated ROS or chronic unresolved inflammation can also stimulate the production of renal fibrosis and the development of CKD via TGF-β/Smad signaling. Farrerol can activate Nrf2/ARE, then increase PINK1/Parkin-mediated mitophagy and eliminate damaged mitochondria.
